Proteasomal Pup-dependent pathway in Micrococcus luteus (strain ATCC 4698 / DSM 20030 / JCM 1464 / CCM 169 / CCUG 5858 / IAM 1056 / NBRC 3333 / NCIMB 9278 / NCTC 2665 / VKM Ac-2230) (Micrococcus lysodeikticus)

Class: Protein degradation

Member: Pup--protein ligase, gene pafA (Mlut_11920), UniProt C5CBV0, EC 6.3.1.19
  ATP + [prokaryotic ubiquitin-like protein]-L-glutamate + [protein]-L-lysine = ADP + phosphate + N(6)-([prokaryotic ubiquitin-like protein]-gamma-L-glutamyl)-[protein]-L-lysine.
  Function: Catalyzes the covalent attachment of the prokaryotic ubiquitin-like protein modifier Pup to the proteasomal substrate proteins, thereby targeting them for proteasomal degradation. This tagging system is termed pupylation. The ligation reaction involves the side-chain carboxylate of the C-terminal glutamate of Pup and the side-chain amino group of a substrate lysine.
  Evidence for the pathway: by sequence model
